Organism: Bacillus clausii KSM-K16
Source: RegPrecise 3
Regulator type: RNA regulatory element
Size: 15 genes in 3 operons
Method: comparative genomics reconstruction; positions are relative to the first gene's start codon

Regulated operons:
Operon xpt-pbuX
  Element: AAACGAACAAAGCAT... at -174 (score 83.1)
  xpt (ABC1443): Xanthine phosphoribosyltransferase (EC 2.4.2.22)
  pbuX (ABC1444): Xanthine permease
Operon purE-purK-purB-purC-purS-purQ-purL-purF-purM-purN-purH-purD
  Element: AGTTAAAAACGAAAA... at -214 (score 90.8)
  purE (ABC1024): Phosphoribosylaminoimidazole carboxylase catalytic subunit (EC 4.1.1.21)
  purK (ABC1025): Phosphoribosylaminoimidazole carboxylase ATPase subunit (EC 4.1.1.21)
  purB (ABC1026): Adenylosuccinate lyase (EC 4.3.2.2)
  purC (ABC1027): Phosphoribosylaminoimidazole-succinocarboxamide synthase (EC 6.3.2.6)
  purS (ABC1028): Phosphoribosylformylglycinamidine synthase, PurS subunit (EC 6.3.5.3)
  purQ (ABC1029): Phosphoribosylformylglycinamidine synthase, glutamine amidotransferase subunit (EC 6.3.5.3)
  purL (ABC1030): Phosphoribosylformylglycinamidine synthase, synthetase subunit (EC 6.3.5.3)
  purF (ABC1031): Amidophosphoribosyltransferase (EC 2.4.2.14)
  purM (ABC1032): Phosphoribosylformylglycinamidine cyclo-ligase (EC 6.3.3.1)
  purN (ABC1033): Phosphoribosylglycinamide formyltransferase (EC 2.1.2.2)
  purH (ABC1034): IMP cyclohydrolase (EC 3.5.4.10) / Phosphoribosylaminoimidazolecarboxamide formyltransferase (EC 2.1.2.3)
  purD (ABC1035): Phosphoribosylamine--glycine ligase (EC 6.3.4.13)
Operon pbuG
  Element: ATGTCCAATAGGAAA... at -176 (score 78.3)
  pbuG (ABC0959): Hypoxanthine/guanine permease PbuG

Regulon: Purine regulon
Biological process: Purine metabolism
Effector: Adenine; Guanine
Regulator family: RF00167
Regulog: Purine - Bacillales
